EC 4.6.1.2: guanylate cyclase (BRENDA) (part 2 of 20)
Reaction: GTP = 3',5'-cyclic GMP + diphosphate

Protein (continued):
- further papers [Behnen 2009, Schmidtko 2008, Lee 2009, Fusi 2008, Murthy 2008, Gambaryan 2008, Nakachi 2008, Punathil 2008, Duda 2009, Mayer 2008, De Backer 2008, Kollau 2009, Sun 2009, Emmons 2009, Bartholomew 2008, Toque 2008, Murphy 2009, Morbidelli 2010, Newton 2010, Sovershaev 2009, Spyridonidou 2009, von Wantoch Rekowski 2010, James 2009, Miller 2010, Mueck 2010]
- further papers [Li 2009, Cardoso 2010, Riego 2009, Suryanarayana 2009, Hidaka 2010, Park 2010, Spohr 2009, Haase 2010, Baskaran 2011a, Peshenko 2011, Ramanathan 2011, Shpakov 2010, Makino 2011, Kwezi 2011, Robinson 2011, Ashton 2011, Gong 2011, Baehre 2014, Shpakov 2012, Arshad 2013, Ghosh 2012, Robinson 2012, Yang 2016, Tanwar 2018, Soemmer 2018]
- further papers [Makino 2018, Kollau 2018, Scheib 2018, Cortese-Krott 2018, Stuehr 2021]
- Balb/c mice; Mus musculus, Mus musculus BALB/c [Garin-Laflam 2009]
- C57/BL6 mice; Mus musculus, Mus musculus C57BL/6 [Madhani 2006]
- C57BL/6 mice; Mus musculus, Mus musculus C57BL/6 [Schmidt 2008, Oppermann 2008, Moreno 2008]
- C57BL/6 mice, isozyme sGCalpha1; Mus musculus [Nishida 2009]
- C57BL/6J background; Mus musculus, Mus musculus C57/BL6J [Baehr 2007]
- GCA, another guanylyl cylase, i.e. soluble guanylyl cyclase (sGC), is present in Dictyostelium; soluble guanylyl cyclase (sGC), another guanylyl cylase, i.e. GCA, is present in Dictyostelium; Dictyostelium discoideum [Veltman 2004]
- New Zealand white rabbits; Oryctolagus cuniculus [Oppermann 2008]
- South American opossum, female and male; Didelphis albiventris [Matsuda 2008]
- Sprague-Dawley rats; Rattus norvegicus [Belik 2007]
- Swiss/129 mice, isozymes soluble guanylate cyclase alpha1beta and alpha2beta1; Mus musculus [Dhaese 2008a]
- Wistar Kyoto and spontaneously hypertensive rats; Rattus norvegicus [Woodard 2006]
- Wistar, Wistar Kyoto, and spontaneously hypertensive rats, isozyme soluble guanylate cyclase beta1, sGC-beta1; Rattus norvegicus [Ruiz-Torres 2009]
- Wistar-Kyoto and spontaneously hypertensive rats; Rattus norvegicus [Powers-Martin 2008]
- adult female Hartley guinea pigs; Cavia porcellus [Iino 2008]
- adult male Sprague-Dawley rats; Rattus norvegicus [Ding 2007]
- during growth, 20-40% of GC activity is attributed to GCA; Dictyostelium discoideum [Roelofs 2002]
- during growth, 60-80% of GC activity is attributed to sGC; Dictyostelium sp. [Roelofs 2002]
- female Sprague-Dawley rats; Rattus norvegicus [Knorr 2008]
- female and male Swiss/129 mice; Mus musculus [Dhaese 2008b]
- frog; Lithobates catesbeianus [Hayashi 1991]
- genes gucy1a3 and gucy2F; Danio rerio [Maddison 2009]
- hypertensive and normotensive Japanese; Homo sapiens [Usami 2008]
- isozyme retGC; Mus musculus [Makino 2008]
- isozymes GC-A to GC-G; Mus musculus [Kuhn 2009]
- isozymes NO-GC1 and NO-GC2; Mus musculus [Mergia 2009]
- male; Homo sapiens [Frey 2008a, Frey 2008b]
- male Wistar rats; Rattus norvegicus [Pifarre 2007, Jebelovszki 2008, Alzoubi 2009]
- male adult C57/Bl6 mice; Mus musculus [Nagayama 2008]
- male sprague-dawley rats; Rattus norvegicus [Ro 2007]
- mongrel dogs; Canis lupus familiaris [Martin 2007]
- sea urchin; Arbacia punctulata [Ramarao 1988, Radany 1983, Garbers 1976, Ramarao 1991]
- subsp. acutidens; Rhyacophila dorsalis [Secca 2011]
- tiger salamander; Ambystoma tigrinum [Koutalos 1995]
- toad; Rhinella marina [Hayashi 1991]
- A0A1Y2HEJ3; Catenaria anguillulae, Catenaria anguillulae PL171 [Scheib 2018]
- aaGC (Q8TA72); Asterias amurensis [Nakachi 2008]
- B2MVM0 (sGC alpha subunit); Lymnaea stagnalis [Ribeiro 2008]
- B2MVM2; Lymnaea stagnalis [Ribeiro 2010]
- GC-YO1 (Q24LS5) (gene CsGC-YO1); Callinectes sapidus [Zheng 2008]
- gcy-8 (Q9GYQ4) (variety Bristol (N2); gcy-8 (Q9GYQ4): variety Bristol (N2)); Caenorhabditis elegans [Inada 2006]
- Gucy1a1 (P19686), Gucy1b1 (Q80WY4) (Gucy1a1 (P19686): sGC alpha1 subunit; female Wistar rats; Gucy1b1 (Q80WY4): sGC beta1 subunit; female Wistar rats); Rattus norvegicus [Fernandes 2008]
- GUCY1A1 (Q02108); Homo sapiens [Lee 2000, Sharina 2008, Seeger 2014, Allerston 2013]
- GUCY1A1 (Q02108), GUCY1B1 (Q02153) (GUCY1A1 (Q02108): male Wistar-Han rats; GUCY1B1 (Q02153): beta-subunit; male Wistar-Han rats); Rattus norvegicus [Vanneste 2008]
- GUCY1A2 (P33402); Homo sapiens [Russwurm 1998]
- GUCY1B1 (P16068), GUCY1A1 (P19687) (GUCY1B1 (P16068): beta-subunit; GUCY1A1 (P19687): alpha-subunit); Bos taurus [Mathis 2008]
- Gucy1b1 (P20595); Rattus norvegicus [Ma 2010, Baskaran 2011b]
- GUCY1B1 (Q02153) (isoform GUCI1B1); Homo sapiens [Agullo 2016]
- GUCY1B2 (O75343); Homo sapiens [Vazquez-Padron 2008]
- GUCY2C (P55204); Sus scrofa [Lauber 2009]
- Gucy2c (Q3UWA6) (GCC; Balb/c mice); Mus musculus, Mus musculus BALB/c [Snook 2008]
- GUCY2D (Q02846); Homo sapiens [Rosenzweig 2009]
- GUCY2D (Q02846) (isoform RetGC1); Homo sapiens [Peshenko 2015]
- GUCY2F (O02740), GUCY2D (P55203) (GUCY2F (O02740): isoform GC2; GUCY2D (P55203): isoform GC1); Bos taurus [Duda 2015]
- Gucy2g (Q6TL19) (gene Gucy2g encoding isozyme GC-G); Mus musculus [Lin 2008]
- Gyc89Db (Q9VEU5), Gyc89Da (Q9VEU6); Drosophila melanogaster [Morton 2008]
- NPR1 (P16066); Homo sapiens [Otto 2017]
- NPR1 (P16066), NPR2 (P20594), GUCY2C (P25092), GUCY2F (P51841) (isozymes GC-D, GC-E, and GC-G; NPR1 (P16066): isozyme GC-A; isozyme GC-A; NPR2 (P20594): GC-B; isozyme GC-B; GUCY2C (P25092): isozyme GC-C; GUCY2F (P51841): isozyme GC-F; isozyme GC-F); Homo sapiens [Kuhn 2009]
- Npr1 (P18293) (129/Sv and C57BL/6 strain hybrids, isozyme GC-A); Mus musculus [Hartmann 2008]
- Npr2 (P16067), Npr1 (P18910) (Npr2 (P16067): NPR-B; adult male Wistar rats; Npr1 (P18910): NPR-A; adult male Wistar rats); Rattus norvegicus [Abdelalim 2008]
- NPR2 (P20594); Homo sapiens [Dickey 2016]
- O77105; Manduca sexta [Purohit 2013]
- Q0PY32 (i.e. Ipomoea nil); Ipomoea nil [Szmidt-Jaworska 2008]
- Q5YLC2 (soluble isozyme; gene CYG12 encoding the soluble isozyme); Chlamydomonas reinhardtii [Winger 2008]
- Q8I7Z5 (MHOM/IN/1983/AG83); Leishmania donovani, Leishmania donovani MHOM/IN/1983/AG83 [Karmakar 2006]
- Q8IT60; Manduca sexta [Hu 2008]
- Q8SPV3 (fragment); Ovis aries [Hoenicka 2008]

References:
[Ramarao 1988] Ramarao, C.S.; Garbers, D.L. Purification and properties of the phosphorylated form of guanylate cyclase (1988), J. Biol. Chem., 263, 1524-1529.
[Radany 1983] Radany, E.W.; Gerzer, R.; Garbers, D.L. Purification and characterization of particulate guanylate cyclase from sea urchin spermatozoa (1983), J. Biol. Chem., 258, 8346-8351.
[Garbers 1976] Garbers, D.L. Sea urchin sperm guanylate cyclase. Purification and loss of cooperativity (1976), J. Biol. Chem., 251, 4071-4077.
[Russwurm 1998] Russwurm, M.; Behrends, S.; Harteneck, C.; Koesling, D. Functional properties of a naturally occurring isoform of soluble guanylyl cyclase (1998), Biochem. J., 335, 125-130.
[Hayashi 1991] Hayashi, F.; Yamazaki, A. Polymorphism in purified guanylate cyclase from vertebrate rod photoreceptors (1991), Proc. Natl. Acad. Sci. USA, 88, 4746-4750.
[Koutalos 1995] Koutalos, Y.; Nakatani, K.; Tamura, T.; Yau, K.W. Characterization of guanylate cyclase activity in single retinal rod outer segments (1995), J. Gen. Physiol., 106, 863-890.
[Ramarao 1991] Ramarao, C.S.; Garbers, D.L. Purification of membrane form of guanylyl cyclase (1991), Methods Enzymol., 195, 373-376.
[Roelofs 2002] Roelofs, J.; Van Haastert, P.J.M. Characterization of two unusual guanylyl cyclases from Dictyostelium (2002), J. Biol. Chem., 277, 9167-9174.
[Lee 2000] Lee, Y.C.; Martin, E.; Murad, F. Human recombinant soluble guanylyl cyclase: expression, purification, and regulation (2000), Proc. Natl. Acad. Sci. USA, 97, 10763-10768.
[Veltman 2004] Veltman, D.M.; Bosgraaf, L.; van Haastert, P.J.M. Unusual guanylyl cyclases and cGMP signaling in Dictyostelium discoideum (2004), Vitam. Horm., 69, 95-115.
[Woodard 2006] Woodard, G.E.; Zhao, J.; Rosado, J.A. Different effect of ATP on ANP receptor guanylyl cyclase in spontaneously hypertensive and normotensive rats (2006), Acta Physiol. (Oxf.), 188, 195-206.
[Belik 2007] Belik, J.; Hehne, N.; Pan, J.; Behrends, S. Soluble guanylate cyclase-dependent relaxation is reduced in the adult rat bronchial smooth muscle (2007), Am. J. Physiol. Lung Cell Mol. Physiol., 292, L699-L703.
[Martin 2007] Martin, F.L.; Supaporn, T.; Chen, H.H.; Sandberg, S.M.; Matsuda, Y.; Jougasaki, M.; Burnett, J.C. Distinct roles for renal particulate and soluble guanylyl cyclases in preserving renal function in experimental acute heart failure (2007), Am. J. Physiol. Regul. Integr. Comp. Physiol., 293, R1580-R1585.
[Madhani 2006] Madhani, M.; Okorie, M.; Hobbs, A.J.; MacAllister, R.J. Reciprocal regulation of human soluble and particulate guanylate cyclases in vivo (2006), Br. J. Pharmacol., 149, 797-801.
[Ro 2007] Ro, J.Y.; Lee, J.; Capra, N.F.; Zhang, Y. Role of soluble guanylate cyclase in the trigeminal subnucleus caudalis in capsaicin-induced muscle hypersensitivity (2007), Brain Res., 1184, 141-148.
[Inada 2006] Inada, H.; Ito, H.; Satterlee, J.; Sengupta, P.; Matsumoto, K.; Mori, I. Identification of guanylyl cyclases that function in thermosensory neurons of Caenorhabditis elegans (2006), Genetics, 172, 2239-2252.
[Karmakar 2006] Karmakar, S.; Ukil, A.; Mukherjee, S.; Das, P.K. Regulation of guanylyl cyclase by intracellular Ca2+ in relation to the infectivity of the protozoan parasite, Leishmania donovani (2006), Int. J. Biochem. Cell Biol., 38, 1277-1289.
[Baehr 2007] Baehr, W.; Karan, S.; Maeda, T.; Luo, D.G.; Li, S.; Bronson, J.D.; Watt, C.B.; Yau, K.W.; Frederick, J.M.; Palczewski, K. The function of guanylate cyclase 1 and guanylate cyclase 2 in rod and cone photoreceptors (2007), J. Biol. Chem., 282, 8837-8847.
[Pifarre 2007] Pifarre, P.; Garcia, A.; Mengod, G. Species differences in the localization of soluble guanylyl cyclase subunits in monkey and rat brain (2007), J. Comp. Neurol., 500, 942-957.
[Ding 2007] Ding, J.D.; Weinberg, R.J. Distribution of soluble guanylyl cyclase in rat retina (2007), J. Comp. Neurol., 502, 734-745.
[Garin-Laflam 2009] Garin-Laflam, M.P.; Steinbrecher, K.A.; Rudolph, J.A.; Mao, J.; Cohen Md, M.B. Activation of guanylate cyclase C signaling pathway protects intestinal epithelial cells from acute radiation-induced apoptosis (2009), Am. J. Physiol. Gastrointest. Liver Physiol., 296, 740-749.
[Jebelovszki 2008] Jebelovszki, E.; Kiraly, C.; Erdei, N.; Feher, A.; Pasztor, E.T.; Rutkai, I.; Forster, T.; Edes, I.; Koller, A.; Bagi, Z. High-fat diet-induced obesity leads to increased NO sensitivity of rat coronary arterioles: role of soluble guanylate cyclase activation (2008), Am. J. Physiol. Heart Circ. Physiol., 294, H2558-H2564.
[Schmidt 2008] Schmidt, E.P.; Damarla, M.; Rentsendorj, O.; Servinsky, L.E.; Zhu, B.; Moldobaeva, A.; Gonzalez, A.; Hassoun, P.M.; Pearse, D.B. Soluble guanylyl cyclase contributes to ventilator-induced lung injury in mice (2008), Am. J. Physiol. Lung Cell Mol. Physiol., 295, L1056-L1065.
[Knorr 2008] Knorr, A.; Hirth-Dietrich, C.; Alonso-Alija, C.; Haerter, M.; Hahn, M.; Keim, Y.; Wunder, F.; Stasch, J.P. Nitric oxide-independent activation of soluble guanylate cyclase by BAY 60-2770 in experimental liver fibrosis (2008), Arzneimittelforschung, 58, 71-80.
[Rosenzweig 2009] Rosenzweig, D.H.; Nair, K.S.; Levay, K.; Peshenko, I.V.; Crabb, J.W.; Dizhoor, A.M.; Slepak, V.Z. Interaction of retinal guanylate cyclase with the alpha subunit of transducin: potential role in transducin localization (2009), Biochem. J., 417, 803-812.
[Winger 2008] Winger, J.A.; Derbyshire, E.R.; Lamers, M.H.; Marletta, M.A.; Kuriyan, J. The crystal structure of the catalytic domain of a eukaryotic guanylate cyclase (2008), BMC Struct. Biol., 8, 42.
[Oppermann 2008] Oppermann, M.; Dao, V.T.; Suvorava, T.; Bas, M.; Kojda, G. Effect of oral organic nitrates on expression and activity of vascular soluble guanylyl cyclase (2008), Br. J. Pharmacol., 155, 335-342.
[Hoenicka 2008] Hoenicka, M.; Schmid, C. Cardiovascular effects of modulators of soluble guanylyl cyclase activity (2008), Cardiovasc. Hematol. Agents Med. Chem., 6, 287-301.
[Ruiz-Torres 2009] Ruiz-Torres, M.P.; Griera, M.; Chamorro, A.; Diez-Marques, M.L.; Rodriguez-Puyol, D.; Rodriguez-Puyol, M. Tirofiban increases soluble guanylate cyclase in rat vascular walls: pharmacological and pathophysiological consequences (2009), Cardiovasc. Res., 82, 125-132.
[Nishida 2009] Nishida, T.; Yu, J.D.; Minamishima, S.; Sips, P.Y.; Searles, R.J.; Buys, E.S.; Janssens, S.; Brouckaert, P.; Bloch, K.D.; Ichinose, F. Protective effects of nitric oxide synthase 3 and soluble guanylate cyclase on the outcome of cardiac arrest and cardiopulmonary resuscitation in mice (2009), Crit. Care Med., 37, 256-262.
[Ribeiro 2008] Ribeiro, M.; Straub, V.A.; Schofield, M.; Picot, J.; Benjamin, P.R.; OShea, M.; Korneev, S.A. Characterization of NO-sensitive guanylyl cyclase: expression in an identified interneuron involved in NO-cGMP-dependent memory formation (2008), Eur. J. Neurosci., 28, 1157-1165.
[Dhaese 2008a] Dhaese, I.; Vanneste, G.; Sips, P.; Buys, E.; Brouckaert, P.; Lefebvre, R.A. Involvement of soluble guanylate cyclase alpha1 and alpha2, and SKCa channels in NANC relaxation of mouse distal colon (2008), Eur. J. Pharmacol., 589, 251-259.
[Vazquez-Padron 2008] Vazquez-Padron, R.I.; Pham, S.M.; Mateu, D.; Khan, S.; Aitouche, A. An internal ribosome entry site mediates the initiation of soluble guanylyl cyclase beta2 mRNA translation (2008), FEBS J., 275, 3598-3607.
[Matsuda 2008] Matsuda, N.M.; Lemos, M.C.; Feitosa, R.L. The effect of guanylate cyclase inhibitors on non-adrenergic and non-cholinergic neurogenic relaxations of the South American opossum lower esophageal sphincter (2008), Fundam. Clin. Pharmacol., 22, 299-304.
[Zheng 2008] Zheng, J.; Nakatsuji, T.; Roer, R.D.; Watson, R.D. Studies of a receptor guanylyl cyclase cloned from Y-organs of the blue crab (Callinectes sapidus), and its possible functional link to ecdysteroidogenesis (2008), Gen. Comp. Endocrinol., 155, 780-788.
[Mergia 2009] Mergia, E.; Koesling, D.; Friebe, A. Genetic mouse models of the NO receptor soluble guanylyl cyclases (2009), Handb. Exp. Pharmacol., 191, 33-46.
[Kuhn 2009] Kuhn, M. Function and dysfunction of mammalian membrane guanylyl cyclase receptors: lessons from genetic mouse models and implications for human diseases (2009), Handb. Exp. Pharmacol., 191, 47-69.
[Usami 2008] Usami, S.; Kishimoto, I.; Saito, Y.; Harada, M.; Kuwahara, K.; Nakagawa, Y.; Nakanishi, M.; Yasuno, S.; Kangawa, K.; Nakao, K. Association of CT dinucleotide repeat polymorphism in the 5-flanking region of the guanylyl cyclase (GC)-A gene with essential hypertension in the Japanese (2008), Hypertens. Res., 31, 89-96.
[Lin 2008] Lin, H.; Cheng, C.F.; Hou, H.H.; Lian, W.S.; Chao, Y.C.; Ciou, Y.Y.; Djoko, B.; Tsai, M.T.; Cheng, C.J.; Yang, R.B. Disruption of guanylyl cyclase-G protects against acute renal injury (2008), J. Am. Soc. Nephrol., 19, 339-348.
[Sharina 2008] Sharina, I.G.; Jelen, F.; Bogatenkova, E.P.; Thomas, A.; Martin, E.; Murad, F. Alpha1 soluble guanylyl cyclase (sGC) splice forms as potential regulators of human sGC activity (2008), J. Biol. Chem., 283, 15104-15113.
[Hu 2008] Hu, X.; Murata, L.B.; Weichsel, A.; Brailey, J.L.; Roberts, S.A.; Nighorn, A.; Montfort, W.R. Allostery in recombinant soluble guanylyl cyclase from Manduca sexta (2008), J. Biol. Chem., 283, 20968-20977.
[Hartmann 2008] Hartmann, M.; Skryabin, B.V.; Mueller, T.; Gazinski, A.; Schroeter, J.; Gassner, B.; Nikolaev, V.O.; Buenemann, M.; Kuhn, M. Alternative splicing of the guanylyl cyclase-A receptor modulates atrial natriuretic peptide signaling (2008), J. Biol. Chem., 283, 28313-28320.
[Makino 2008] Makino, C.L.; Peshenko, I.V.; Wen, X.H.; Olshevskaya, E.V.; Barrett, R.; Dizhoor, A.M. A role for GCAP2 in regulating the photoresponse. Guanylyl cyclase activation and rod electrophysiology in GUCA1B knock-out mice (2008), J. Biol. Chem., 283, 29135-29143.
[Behnen 2009] Behnen, P.; Scholten, A.; Raetscho, N.; Koch, K.W. The cone-specific calcium sensor guanylate cyclase activating protein 4 from the zebrafish retina (2009), J. Biol. Inorg. Chem., 14, 89-99.
[Powers-Martin 2008] Powers-Martin, K.; Barron, A.M.; Auckland, C.H.; McCooke, J.K.; McKitrick, D.J.; Arnolda, L.F.; Phillips, J.K. Immunohistochemical assessment of cyclic guanosine monophosphate (cGMP) and soluble guanylate cyclase (sGC) within the rostral ventrolateral medulla (2008), J. Biomed. Sci., 15, 801-812.
[Frey 2008a] Frey, R.; Mueck, W.; Unger, S.; Artmeier-Brandt, U.; Weimann, G.; Wensing, G. Pharmacokinetics, pharmacodynamics, tolerability, and safety of the soluble guanylate cyclase activator cinaciguat (BAY 58-2667) in healthy male volunteers (2008), J. Clin. Pharmacol., 48, 1400-1410.
[Frey 2008b] Frey, R.; Mueck, W.; Unger, S.; Artmeier-Brandt, U.; Weimann, G.; Wensing, G. Single-dose pharmacokinetics, pharmacodynamics, tolerability, and safety of the soluble guanylate cyclase stimulator BAY 63-2521: an ascending-dose study in healthy male volunteers (2008), J. Clin. Pharmacol., 48, 926-934.
[Morton 2008] Morton, D.B.; Stewart, J.A.; Langlais, K.K.; Clemens-Grisham, R.A.; Vermehren, A. Synaptic transmission in neurons that express the Drosophila atypical soluble guanylyl cyclases, Gyc-89Da and Gyc-89Db, is necessary for the successful completion of larval and adult ecdysis (2008), J. Exp. Biol., 211, 1645-1656.
[Snook 2008] Snook, A.E.; Stafford, B.J.; Li, P.; Tan, G.; Huang, L.; Birbe, R.; Schulz, S.; Schnell, M.J.; Thakur, M.; Rothstein, J.L.; Eisenlohr, L.C.; Waldman, S.A. Guanylyl cyclase C-induced immunotherapeutic responses opposing tumor metastases without autoimmunity (2008), J. Natl. Cancer Inst., 100, 950-961.
[Schmidtko 2008] Schmidtko, A.; Gao, W.; Koenig, P.; Heine, S.; Motterlini, R.; Ruth, P.; Schlossmann, J.; Koesling, D.; Niederberger, E.; Tegeder, I.; Friebe, A.; Geisslinger, G. cGMP produced by NO-sensitive guanylyl cyclase essentially contributes to inflammatory and neuropathic pain by using targets different from cGMP-dependent protein kinase I (2008), J. Neurosci., 28, 8568-8576.
[Moreno 2008] Moreno, J.A.; Sullivan, K.A.; Carbone, D.L.; Hanneman, W.H.; Tjalkens, R.B. Manganese potentiates nuclear factor-kappaB-dependent expression of nitric oxide synthase 2 in astrocytes by activating soluble guanylate cyclase and extracellular responsive kinase signaling pathways (2008), J. Neurosci. Res., 86, 2028-2038.
[Lee 2009] Lee, H.G.; Kim, S.Y.; Kim, d.u..S.; Seo, S.R.; Lee, S.I.; Shin, D.M.; De Smet, P.; Seo, J.T. 1H-[1,2,4]oxadiazolo[4,3-a]quinoxalin-1-one inhibits neurite outgrowth and causes neurite retraction in PC12 cells independently of soluble guanylyl cyclase (2009), J. Neurosci. Res., 87, 269-277.
[Fusi 2008] Fusi, F.; Ferrara, A.; Koorbanally, C.; Crouch, N.R.; Mulholland, D.A.; Sgaragli, G. Vascular myorelaxing activity of isolates from South African Hyacinthaceae partly mediated by activation of soluble guanylyl cyclase in rat aortic ring preparations (2008), J. Pharm. Pharmacol., 60, 489-497.
[Murthy 2008] Murthy, K.S. Inhibitory phosphorylation of soluble guanylyl cyclase by muscarinic m2 receptors via Gbetagamma-dependent activation of c-Src kinase (2008), J. Pharmacol. Exp. Ther., 325, 183-189.
[Nagayama 2008] Nagayama, T.; Zhang, M.; Hsu, S.; Takimoto, E.; Kass, D.A. Sustained soluble guanylate cyclase stimulation offsets nitric-oxide synthase inhibition to restore acute cardiac modulation by sildenafil (2008), J. Pharmacol. Exp. Ther., 326, 380-387.
[Fernandes 2008] Fernandes, D.; de Sordi, R.; Pacheco, L.K.; Nardi, G.M.; Heckert, B.T.; Villela, C.G.; Lobo, A.R.; Barja-Fidalgo, C.; Assreuy, J. Late but not early inhibition of soluble guanylate cyclase decreases mortality in a rat sepsis model (2008), J. Pharmacol. Exp. Ther., 328, 991-999.
[Szmidt-Jaworska 2008] Szmidt-Jaworska, A.; Jaworski, K.; Kopcewicz, J. Effect of light on soluble guanylyl cyclase activity in Pharbitis nil seedlings (2008), J. Photochem. Photobiol. B Biol., 93, 9-15.
[Gambaryan 2008] Gambaryan, S.; Kobsar, A.; Hartmann, S.; Birschmann, I.; Kuhlencordt, P.J.; Mueller-Esterl, W.; Lohmann, S.M.; Walter, U. NO-synthase-/NO-independent regulation of human and murine platelet soluble guanylyl cyclase activity (2008), J. Thromb. Haemost., 6, 1376-1384.
[Nakachi 2008] Nakachi, M.; Matsumoto, M.; Terry, P.M.; Cerny, R.L.; Moriyama, H. Identification of guanylate cyclases and related signaling proteins in sperm tail from sea stars by mass spectrometry (2008), Mar. Biotechnol., 10, 564-571.
[Punathil 2008] Punathil, T.; Katiyar, S.K. Inhibition of non-small cell lung cancer cell migration by grape seed proanthocyanidins is mediated through the inhibition of nitric oxide, guanylate cyclase, and ERK1/2 (2008), Mol. Carcinog., 48, 232-242.
[Duda 2009] Duda, T.; Bharill, S.; Wojtas, I.; Yadav, P.; Gryczynski, I.; Gryczynski, Z.; Sharma, R.K. Atrial natriuretic factor receptor guanylate cyclase signaling: new ATP-regulated transduction motif (2009), Mol. Cell. Biochem., 324, 39-53.
[Maddison 2009] Maddison, L.A.; Lu, J.; Victoroff, T.; Scott, E.; Baier, H.; Chen, W. A gain-of-function screen in zebrafish identifies a guanylate cyclase with a role in neuronal degeneration (2009), Mol. Genet. Genomics, 281, 551-563.
[Mayer 2008] Mayer, B.; Kleschyov, A.L.; Stessel, H.; Russwurm, M.; Munzel, T.; Koesling, D.; Schmidt, K. Inactivation of soluble guanylate cyclase by stoichiometric S-nitrosation (2008), Mol. Pharmacol., 75, 886-891.
[De Backer 2008] De Backer, O.; Elinck, E.; Sips, P.; Buys, E.; Brouckaert, P.; Lefebvre, R.A. Role of the soluble guanylyl cyclase alpha1/alpha2 subunits in the relaxant effect of CO and CORM-2 in murine gastric fundus (2008), Naunyn Schmiedebergs Arch. Pharmacol., 378, 493-502.
[Dhaese 2008b] Dhaese, I.; Vanneste, G.; Sips, P.; Buys, E.S.; Brouckaert, P.; Lefebvre, R.A. Small intestinal motility in soluble guanylate cyclase alpha1 knockout mice: (Jejunal phenotyping of sGCalpha1 knockout mice) (2008), Naunyn Schmiedebergs Arch. Pharmacol., 379, 473-487.
[Alzoubi 2009] Alzoubi, K.H.; Alkadhi, K.A. Calmodulin and guanylyl cyclase inhibitors block the in vivo expression of gLTP in sympathetic ganglia from chronically stressed rats (2009), Neurosci. Res., 63, 95-99.
[Iino 2008] Iino, S.; Horiguchi, K.; Nojyo, Y. Interstitial cells of Cajal are innervated by nitrergic nerves and express nitric oxide-sensitive guanylate cyclase in the guinea-pig gastrointestinal tract (2008), Neuroscience, 152, 437-448.
[Kollau 2009] Kollau, A.; Beretta, M.; Russwurm, M.; Koesling, D.; Keung, W.M.; Schmidt, K.; Mayer, B. Mitochondrial nitrite reduction coupled to soluble guanylate cyclase activation: lack of evidence for a role in the bioactivation of nitroglycerin (2009), Nitric Oxide, 20, 53-60.
[Abdelalim 2008] Abdelalim, E.M.; Masuda, C.; Tooyama, I. Expression of natriuretic peptide-activated guanylate cyclases by cholinergic and dopaminergic amacrine cells of the rat retina (2008), Peptides, 29, 622-628.
[Sun 2009] Sun, L.; Wang, H.; Hu, J.; Han, J.; Matsunami, H.; Luo, M. Guanylyl cyclase-D in the olfactory CO2 neurons is activated by bicarbonate (2009), Proc. Natl. Acad. Sci. USA, 106, 2041-2046.
[Lauber 2009] Lauber, T.; Tidten, N.; Matecko, I.; Zeeb, M.; Roesch, P.; Marx, U.C. Design and characterization of a soluble fragment of the extracellular ligand-binding domain of the peptide hormone receptor guanylyl cyclase-C (2009), Protein Eng. Des. Sel., 22, 1-7.
[Mathis 2008] Mathis, K.J.; Emmons, T.L.; Curran, D.F.; Day, J.E.; Tomasselli, A.G. High yield purification of soluble guanylate cyclase from bovine lung (2008), Protein Expr. Purif., 60, 58-63.
[Emmons 2009] Emmons, T.L.; Mathis, K.J.; Shuck, M.E.; Reitz, B.A.; Curran, D.F.; Walker, M.C.; Leone, J.W.; Day, J.E.; Bienkowski, M.J.; Fischer, H.D.; Tomasselli, A.G. Purification and characterization of recombinant human soluble guanylate cyclase produced from baculovirus-infected insect cells (2009), Protein Expr. Purif., 65, 133-139.
[Bartholomew 2008] Bartholomew, J.; Reichart, J.; Mundy, R.; Recktenwald, J.; Keyser, S.; Riddle, M.; Kuruvilla, H. GTP avoidance in Tetrahymena thermophila requires tyrosine kinase activity, intracellular calcium, NOS, and guanylyl cyclase (2008), Purinergic Signal., 4, 171-181.
[Vanneste 2008] Vanneste, G.; Van Nassauw, L.; Kalfin, R.; Van Colen, I.; Elinck, E.; Van Crombruggen, K.; Timmermans, J.P.; Lefebvre, R.A. Jejunal cholinergic, nitrergic, and soluble guanylate cyclase activity in postoperative ileus (2008), Surgery, 144, 410-426.
[Toque 2008] Toque, H.A.; Antunes, E.; Teixeira, C.E.; De Nucci, G. Increased cyclic guanosine monophosphate synthesis and calcium entry blockade account for the relaxant activity of the nitric oxide-independent soluble guanylyl cyclase stimulator BAY 41-2272 in the rabbit penile urethra (2008), Urology, 72, 711-715.
[Murphy 2009] Murphy, B.A.; Fakira, K.A.; Song, Z.; Beuve, A.; Routh, V.H. AMP-activated protein kinase and nitric oxide regulate the glucose sensitivity of ventromedial hypothalamic glucose-inhibited neurons (2009), Am. J. Physiol. Cell Physiol., 297, C750-C758.
[Morbidelli 2010] Morbidelli, L.; Pyriochou, A.; Filippi, S.; Vasileiadis, I.; Roussos, C.; Zhou, Z.; Loutrari, H.; Waltenberger, J.; Stoessel, A.; Giannis, A.; Ziche, M.; Papapetropoulos, A. The soluble guanylyl cyclase inhibitor NS-2028 reduces vascular endothelial growth factor-induced angiogenesis and permeability (2010), Am. J. Physiol. Regul. Integr. Comp. Physiol., 298, R824-R832.
[Newton 2010] Newton, M.; Niewczas, I.; Clark, J.; Bellamy, T.C. A real-time fluorescent assay of the purified nitric oxide receptor, guanylyl cyclase (2010), Anal. Biochem., 402, 129-136.
[Sovershaev 2009] Sovershaev, M.A.; Egorina, E.M.; Hansen, J.B.; Osterud, B.; Pacher, P.; Stasch, J.P.; Evgenov, O.V. Soluble guanylate cyclase agonists inhibit expression and procoagulant activity of tissue factor (2009), Arterioscler. Thromb. Vasc. Biol., 29, 1578-1586.
[Spyridonidou 2009] Spyridonidou, K.; Fousteris, M.; Antonia, M.; Chatzianastasiou, A.; Papapetropoulos, A.; Nikolaropoulos, S. Tricyclic indole and dihydroindole derivatives as new inhibitors of soluble guanylate cyclase (2009), Bioorg. Med. Chem. Lett., 19, 4810-4813.
[von Wantoch Rekowski 2010] von Wantoch Rekowski, M.; Pyriochou, A.; Papapetropoulos, N.; Stoessel, A.; Papapetropoulos, A.; Giannis, A. Synthesis and biological evaluation of oxadiazole derivatives as inhibitors of soluble guanylyl cyclase (2010), Bioorg. Med. Chem., 18, 1288-1296.
[Ma 2010] Ma, X.; Beuve, A.; van den Akker, F. Crystal structure of the signaling helix coiled-coil domain of the beta1 subunit of the soluble guanylyl cyclase (2010), BMC Struct. Biol., 10, 2-2.
[James 2009] James, L.R.; Griffiths, C.H.; Garthwaite, J.; Bellamy, T.C. Inhibition of nitric oxide-activated guanylyl cyclase by calmodulin antagonists (2009), Br. J. Pharmacol., 158, 1454-1464.
[Miller 2010] Miller, T.W.; Isenberg, J.S.; Roberts, D.D. Thrombospondin-1 is an inhibitor of pharmacological activation of soluble guanylate cyclase (2010), Br. J. Pharmacol., 159, 1542-1547.
[Mueck 2010] Mueck, W.; Frey, R. Population pharmacokinetics and pharmacodynamics of cinaciguat, a soluble guanylate cyclase activator, in patients with acute decompensated heart failure (2010), Clin. Pharmacokinet., 49, 119-129.
[Li 2009] Li, Y.; Saito, Y.; Kuwahara, K.; Rong, X.; Kishimoto, I.; Harada, M.; Adachi, Y.; Nakanishi, M.; Kinoshita, H.; Horiuchi, M.; Murray, M.; Nakao, K. Guanylyl cyclase-A inhibits angiotensin II type 2 receptor-mediated pro-hypertrophic signaling in the heart (2009), Endocrinology, 150, 3759-3765.
[Cardoso 2010] Cardoso, M.H.; Morganti, R.P.; Lilla, S.; Murad, F.; De Nucci, G.; Antunes, E.; Marcondes, S. The role of superoxide anion in the inhibitory effect of SIN-1 in thrombin-activated human platelet adhesion (2010), Eur. J. Pharmacol., 627, 229-234.
[Riego 2009] Riego, J.A.; Broniowska, K.A.; Kettenhofen, N.J.; Hogg, N. Activation and inhibition of soluble guanylyl cyclase by S-nitrosocysteine: involvement of amino acid transport system L (2009), Free Radic. Biol. Med., 47, 269-274.
[Suryanarayana 2009] Suryanarayana, S.; Goettle, M.; Huebner, M.; Gille, A.; Mou, T.C.; Sprang, S.R.; Richter, M.; Seifert, R. Differential inhibition of various adenylyl cyclase isoforms and soluble guanylyl cyclase by 2,3-O-(2,4,6-trinitrophenyl)-substituted nucleoside 5-triphosphates (2009), J. Pharmacol. Exp. Ther., 330, 687-695.
[Hidaka 2010] Hidaka, A.; Azuma, Y.T.; Nakajima, H.; Takeuchi, T. Nitric oxide and carbon monoxide act as inhibitory neurotransmitters in the longitudinal muscle of C57BL/6J mouse distal colon (2010), J. Pharmacol. Sci., 112, 231-241.
[Park 2010] Park, W.S.; Ko, J.H.; Ko, E.A.; Son, Y.K.; Hong, d.a..H.; Jung, I.D.; Park, Y.M.; Choi, T.H.; Kim, N.; Han, J. The guanylyl cyclase activator YC-1 directly inhibits the voltage-dependent K+ channels in rabbit coronary arterial smooth muscle cells (2010), J. Pharmacol. Sci., 112, 64-72.
[Spohr 2009] Spohr, F.; Busch, C.J.; Teschendorf, P.; Weimann, J. Selective inhibition of guanylate cyclase prevents impairment of hypoxic pulmonary vasoconstriction in endotoxemic mice (2009), J. Physiol. Pharmacol., 60(2), 107-112.
[Ribeiro 2010] Ribeiro, M.; Schofield, M.; Kemenes, I.; Benjamin, P.R.; OShea, M.; Korneev, S.A. Atypical guanylyl cyclase from the pond snail Lymnaea stagnalis: cloning, sequence analysis and characterization of expression (2010), Neuroscience, 165, 794-800.
[Haase 2010] Haase, N.; Haase, T.; Kraehling, J.R.; Behrends, S. Direct fusion of subunits of heterodimeric nitric oxide sensitive guanylyl cyclase leads to functional enzymes with preserved biochemical properties: evidence for isoform specific activation by ciguates (2010), Biochem. Pharmacol., 80, 1676-1683.
[Baskaran 2011a] Baskaran, P.; Heckler, E.J.; van den Akker, F.; Beuve, A. Aspartate 102 in the heme domain of soluble guanylyl cyclase has a key role in NO activation (2011), Biochemistry, 50, 4291-4297.
[Peshenko 2011] Peshenko, I.V.; Olshevskaya, E.V.; Savchenko, A.B.; Karan, S.; Palczewski, K.; Baehr, W.; Dizhoor, A.M. Enzymatic properties and regulation of the native isozymes of retinal membrane guanylyl cyclase (RetGC) from mouse photoreceptors (2011), Biochemistry, 50, 5590-5600.
[Ramanathan 2011] Ramanathan, S.; Mazzalupo, S.; Boitano, S.; Montfort, W.R. Thrombospondin-1 and angiotensin II inhibit soluble guanylyl cyclase through an increase in intracellular calcium concentration (2011), Biochemistry, 50, 7787-7799.
[Shpakov 2010] Shpakov, A.; Derkach, K.; Chistyakova, O.; Pertseva, M. Changes in the functional activity of membrane-bound guanylate cyclase forms in tissues of diabetic rats (2010), Dokl. Biochem. Biophys., 433, 219-222.
[Makino 2011] Makino, R.; Park, S.Y.; Obayashi, E.; Iizuka, T.; Hori, H.; Shiro, Y. Oxygen binding and redox properties of the heme in soluble guanylate cyclase: implications for the mechanism of ligand discrimination (2011), J. Biol. Chem., 286, 15678-15687.
[Kwezi 2011] Kwezi, L.; Ruzvidzo, O.; Wheeler, J.I.; Govender, K.; Iacuone, S.; Thompson, P.E.; Gehring, C.; Irving, H.R. The phytosulfokine (PSK) receptor is capable of guanylate cyclase activity and enabling cyclic GMP-dependent signaling in plants (2011), J. Biol. Chem., 286, 22580-22588.
[Robinson 2011] Robinson, J.W.; Potter, L.R. ATP potentiates competitive inhibition of guanylyl cyclase A and B by the staurosporine analog, Go6976: Reciprocal regulation of ATP and GTP binding (2011), J. Biol. Chem., 286, 33841-33844.
[Secca 2011] Secca, T.; Sciaccaluga, M.; Marra, A.; Barberini, L.; Bicchierai, M.C. Biochemical activity and multiple locations of particulate guanylate cyclase in Rhyacophila dorsalis acutidens (Insecta: Trichoptera) provide insights into the cGMP signalling pathway in Malpighian tubules (2011), J. Insect Physiol., 57, 521-528.
[Ashton 2011] Ashton, A. Guanylyl cyclase activity in plants? (2011), Proc. Natl. Acad. Sci. USA, 108, E96.
[Gong 2011] Gong, R.; Ding, C.; Hu, J.; Lu, Y.; Liu, F.; Mann, E.; Xu, F.; Cohen, M.B.; Luo, M. Role for the membrane receptor guanylyl cyclase-C in attention deficiency and hyperactive behavior (2011), Science, 333, 1642-1646.
[Baehre 2014] Baehre, H.; Danker, K.Y.; Stasch, J.P.; Kaever, V.; Seifert, R. Nucleotidyl cyclase activity of soluble guanylyl cyclase in intact cells (2014), Biochem. Biophys. Res. Commun., 443, 1195-1199.
[Seeger 2014] Seeger, F.; Quintyn, R.; Tanimoto, A.; Williams, G.J.; Tainer, J.A.; Wysocki, V.H.; Garcin, E.D. Interfacial residues promote an optimal alignment of the catalytic center in human soluble guanylate cyclase: heterodimerization is required but not sufficient for activity (2014), Biochemistry, 53, 2153-2165.
[Shpakov 2012] Shpakov, A.O.; Derkach, K.V.; Uspenskaya, Z.I. Glucose and cyclic adenosine monophosphate stimulate activities of adenylate cyclase and guanylate cyclase of Tetrahymena pyriformis infusoria (2012), Bull. Exp. Biol. Med., 152, 427-430.
[Arshad 2013] Arshad, N.; Ballal, S.; Visweswariah, S.S. Site-specific N-linked glycosylation of receptor guanylyl cyclase C regulates ligand binding, ligand-mediated activation and interaction with vesicular integral membrane protein 36, VIP36 (2013), J. Biol. Chem., 288, 3907-3917.
[Baskaran 2011b] Baskaran, P.; Heckler, E.J.; van den Akker, F.; Beuve, A. Identification of residues in the heme domain of soluble guanylyl cyclase that are important for basal and stimulated catalytic activity (2011), PLoS ONE, 6, e26976.
[Allerston 2013] Allerston, C.K.; von Delft, F.; Gileadi, O. Crystal structures of the catalytic domain of human soluble guanylate cyclase (2013), PLoS ONE, 8, e57644.
[Ghosh 2012] Ghosh, A.; Stuehr, D.J. Soluble guanylyl cyclase requires heat shock protein 90 for heme insertion during maturation of the NO-active enzyme (2012), Proc. Natl. Acad. Sci. USA, 109, 12998-13003.
[Purohit 2013] Purohit, R.; Weichsel, A.; Montfort, W.R. Crystal structure of the alpha subunit PAS domain from soluble guanylyl cyclase (2013), Protein Sci., 22, 1439-1444.
[Robinson 2012] Robinson, J.W.; Potter, L.R. Guanylyl cyclases A and B are asymmetric dimers that are allosterically activated by ATP binding to the catalytic domain (2012), Sci. Signal., 5, ra65.
[Yang 2016] Yang, S.; Zhang, J.; Ji, K.; Jiao, D.; Fan, R.; Dong, C. Characterization and expression of soluble guanylate cyclase in skins and melanocytes of sheep (2016), Acta Histochem., 118, 219-224 .
[Tanwar 2018] Tanwar, M.; Sharma, K.; Moar, P.; Kateriya, S. Biochemical characterization of the engineered soluble photoactivated guanylate cyclases from microbes expands optogenetic tools (2018), Appl. Biochem. Biotechnol., 185, 1014-1028 .
[Soemmer 2018] Soemmer, A.; Sandner, P.; Behrends, S. BAY 60-2770 activates two isoforms of nitric oxide sensitive guanylyl cyclase Evidence for stable insertion of activator drugs (2018), Biochem. Pharmacol., 147, 10-20 .
[Makino 2018] Makino, R.; Obata, Y.; Tsubaki, M.; Iizuka, T.; Hamajima, Y.; Kato-Yamada, Y.; Mashima, K.; Shiro, Y. Mechanistic insights into the activation of soluble guanylate cyclase by carbon monoxide a multistep mechanism proposed for the BAY 41-2272 induced formation of 5-coordinate CO-heme (2018), Biochemistry, 57, 1620-1631 .
[Duda 2015] Duda, T.; Wen, X.H.; Isayama, T.; Sharma, R.K.; Makino, C.L. Bicarbonate modulates photoreceptor guanylate cyclase (ROS-GC) catalytic activity (2015), J. Biol. Chem., 290, 11052-11060 .
[Peshenko 2015] Peshenko, I.V.; Olshevskaya, E.V.; Dizhoor, A.M. Evaluating the role of retinal membrane guanylyl cyclase 1 (RetGC1) domains in binding guanylyl cyclase-activating proteins (GCAPs) (2015), J. Biol. Chem., 290, 6913-6924 .
[Dickey 2016] Dickey, D.M.; Edmund, A.B.; Otto, N.M.; Chaffee, T.S.; Robinson, J.W.; Potter, L.R. Catalytically active guanylyl cyclase B requires endoplasmic reticulum-mediated glycosylation, and mutations that inhibit this process cause dwarfism (2016), J. Biol. Chem., 291, 11385-11393 .
[Otto 2017] Otto, N.M.; McDowell, W.G.; Dickey, D.M.; Potter, L.R. A glutamate-substituted mutant mimics the phosphorylated and active form of guanylyl cyclase-A (2017), Mol. Pharmacol., 92, 67-74 .
[Kollau 2018] Kollau, A.; Opelt, M.; Woelkart, G.; Gorren, A.C.F.; Russwurm, M.; Koesling, D.; Mayer, B.; Schrammel, A. Irreversible activation and stabilization of soluble guanylate cyclase by the protoporphyrin IX mimetic cinaciguat (2018), Mol. Pharmacol., 93, 73-78 .
[Scheib 2018] Scheib, U.; Broser, M.; Constantin, O.M.; Yang, S.; Gao, S.; Mukherjee, S.; Stehfest, K.; Nagel, G.; Gee, C.E.; Hegemann, P5 Rhodopsin-cyclases for photocontrol of cGMP/cAMP and 2.3 A structure of the adenylyl cyclase domain (2018), Nat. Commun., 9, 2046 .
[Agullo 2016] Agullo, L.; Buch, I.; Gutierrez-de-Teran, H.; Garcia-Dorado, D.; Villa-Freixa, J. Computational exploration of the binding mode of heme-dependent stimulators into the active catalytic domain of soluble guanylate cyclase (2016), Proteins, 84, 1534-1548 .
[Cortese-Krott 2018] Cortese-Krott, M.M.; Mergia, E.; Kramer, C.M.; Lueckstaedt, W.; Yang, J.; Wolff, G.; Panknin, C.; Bracht, T.; Sitek, B.; Pernow, J.; Stasch, J.P.; Feelisch, M.; Koesling, D.; Kelm, M. Identification of a soluble guanylate cyclase in RBCs preserved activity in patients with coronary artery disease (2018), Redox Biol., 14, 328-337 .
[Stuehr 2021] Stuehr, D.J.; Misra, S.; Dai, Y.; Ghosh, A. Maturation, inactivation, and recovery mechanisms of soluble guanylyl cyclase (2021), J. Biol. Chem., 296, 100336.